EC 1.10.5.1: ribosyldihydronicotinamide dehydrogenase (quinone) (BRENDA) (part 3 of 4)
Reaction: 1-(beta-D-ribofuranosyl)-1,4-dihydronicotinamide + a quinone = 1-(beta-D-ribofuranosyl)nicotinamide + a quinol
KM in Homo sapiens: 0.0602 mM for N-benzyl dihydronicotinamide (using coenzyme Q2 as cosubstrate, at 25°C, in 50 mM Tris-HCl, pH 8.5) [Ferry 2010]; steady-state kinetic, overview [John 2013]
kcat in Homo sapiens: 2.6 s-1 for NADH [Wu 1997]; 3.83 s-1 for Methyl red [Wu 1997]; 6 s-1 for CB 1954 [Wu 1997]; 11 s-1 for 3-(4,5-dimethylthiazaol-2-yl)-2,5-diphenyltetrazolium [Wu 1997]; 38.33 s-1 for menadione/3-(4,5-dimethylthiazaol-2-yl)-2,5-diphenyltetrazolium [Wu 1997]; 43.33 s-1 for dihydronicotinamide riboside [Wu 1997]; 46.67 s-1 for 2,6-dichlorophenolindophenol [Wu 1997]; 91.8 s-1 for 2,6-dichlorophenolindophenol (chimeric enzyme of the human NQO2 with 43 amino acids from the carboxyl terminus of human DT-diaphorase) [Wu 1997]; 6 s-1 for 5-(aziridin-1-yl)-2,4-dinitrobenzamide (at 25°C in pH 8.5 buffer (50 mM Tris, 140 mM NaCl, and 0.1% Tween 20) with 0.1 mM menadione as co-substrate) [Fu 2005]
Specific activity in Homo sapiens: 242 µmol/min/mg [Zhao 1997]
Function in Homo sapiens: physiological function (the enzyme functions in metabolic reduction and detoxification processes. Evidence exists linking QR2 to the metabolic activation of quinones, which can lead to cell toxicity. Inhibition of the enzymme by resveratrol may protect cells against reactive intermediates and eventually cancer) [John 2013]; comparison of isoenzymes Qr1 and QR2, overview [Reybier 2011]; malfunction (specific inhibitors of QR2, tested in vivo, show outstanding properties impairing memory loss) [Antoine 2012]; QR2 does not share many features with QR1. Particularly, it does not seem to have a similar detoxifying function in cells. QR2 is overexpressed in neurodegenerative diseases [Antoine 2012]; physiological function (quinone reductase 2 is an FAD-linked enzyme and the only known human target of two antimalarial drugs, primaquine and chloroquine, a functional role for NQO2 as a flavin redox switch) [Leung 2013]; physiological function (ribosyldihydronicotinamide dehydrogenase is a detoxification oxidoreductase, it is a flavoprotein that catalyzes the 2-electron reduction of various quinones, redox dyes, and the vitamin K menadione. NQO2 predominantly uses dihydronicotinamide riboside as the electron donor) [Michaelis 2012]; physiological function (in NQ2 knockout cells, cell growth is slower. In a mouse model with xenografts formed by NQO2 knockout cells, the NQO2 knockout group exhibited significant smaller tumor volume and tumor weight than the control. Deletion of NQO2 suppresses cancer proliferation in vivo) [Zhang 2020]; physiological function (silencing of NQO2 strongly reduces flavone-induced autophagic flux, although it increases basal LC3-II levels in HepG2 cells. Flavones apigenin and luteolin induce AMP kinase (AMPK) activation, while its reduction by AMPK beta (PRKAB1) silencing inhibits flavone-induced autophagy. The depletion of NQO2 levels by siRNA increases the basal AMPK phosphorylation but abrogates its further increase by apigenin) [Janda 2021]; physiological function (NQO2 catalyzes the reduction of quinone-like metabolites derived from acetaminophen, clozapine, 4'-hydroxydiclofenac, mefenamic acid, amodiaquine, and carbamazepine. NQO2 may be a genetic risk factor for clozapine-induced agranulocytosis) [Den Braver-Sewradj 2018]
Localisation in Homo sapiens: cytosol [Boutin 2005, Strassburg 2002, Calamini 2008, Nolan 2010c, Ferry 2010, Reybier 2011, Antoine 2012, Riches 2017, Den Braver-Sewradj 2018]
Source tissue in Homo sapiens: brain (minimal expression) [Vella 2005, Long 2000a]; erythrocyte (modest level) [Vella 2005]; heart [Vella 2005, Long 2000a]; kidney [Vella 2005, Long 2000a, Nosjean 2000]; liver [Vella 2005, Long 2000a, Zhao 1997, Wang 2006, Riches 2017, Janda 2021]; liver (high expression level) [Vella 2005]; no expression in placenta [Vella 2005]; pancreas (minimal expression) [Vella 2005, Long 2000a]; skeletal muscle (high expression level) [Vella 2005]; lung [Long 2000a]; no activity in placenta [Long 2000a]; skeletal muscle (highest expression) [Long 2000a]; bile (no significant difference in expression in normal and malignant biliary tissue. Activity of NQO2 is significatly lower than in hepatocellular tissue) [Strassburg 2002]; liver (in normal hepatocellular tissue, the two NQO isoforms are differentially regulated with a higher expression of NQO2 than NQO1. In malignant hepatocellular tissue NQO1 is up-regulated and NQO2 is down-regulated) [Strassburg 2002]; ovary (the high NQO2 activity of intraperitoneal ovarian metastases relative to other tissues indicates a potential for tretazicar therapy in the treatment of this disease) [Jamieson 2007]; HCT-116 cell [Nolan 2010a, Nolan 2010c]; QR2 is overexpressed in neurodegenerative diseases [Antoine 2012]; Hep-G2 cell [Michaelis 2012, Janda 2021]; K-562 cell [Michaelis 2012]; A-549 cell [Zhang 2020]; NCI-H1299 cell [Zhang 2020]; NCI-H1975 cell [Zhang 2020]; NCI-H358 cell [Zhang 2020]; NCI-H460 cell [Zhang 2020]; liver (hepatic NQO2 concentrations ranges from 2 to 31 microM) [Den Braver-Sewradj 2018]; SKOV-3 cell (high expression level of NQO2) [Hussein 2019]; TOV-112D cell (low expression level of NQO2) [Hussein 2019]
Variants in Homo sapiens: construction of a chimeric enzyme of the human NQO2 with 43 amino acids from the carboxyl terminus of human DT-diaphorase. HNQO2-hDT43 still uses dihydronicotinamide riboside as an electron donor. The chimeric enzyme is inhibited by quercetin but not dicoumarol [Wu 1997]; N161H (results in the total loss of the enzymatic activity towards activation of 5-(aziridin-1-yl)-2,4-dinitrobenzamide, whereas the rates of reduction towards menadione are not altered) [Fu 2005]; C222F (mutation, which is distant from the determined binding site of the ligand, increases the affinity of [125I]-iodo-5-methoxycarbonylamino-N-acetyltryptamine for the enzyme) [Boutin 2008]; F126Y (substitution of the hydrophobic residue by tyrosines at the active site significantly increases enzymatic activity and decreases the affinity of a structural analog of melatonin, 2-[125I]-iodo-5-methoxycarbonylamino-N-acetyltryptamine) [Boutin 2008]; F131M (mutant enzyme is more active than wild-type enzyme) [Boutin 2008]; F178Y (substitution of the hydrophobic residue by tyrosines at the active site significantly increases enzymatic activity and decreases the affinity of a structural analog of melatonin, 2-[125I]-iodo-5-methoxycarbonylamino-N-acetyltryptamine) [Boutin 2008]; H11F (mutation of residue in FAD binding site, the enzymatic activity is unchanged) [Boutin 2008]; H173Y (mutation of residues implicated in zinc chelating (His173 or His177) has no effect on radioligand binding) [Boutin 2008]; H177R (mutation of residues implicated in zinc chelating (His173 or His177) has no effect on radioligand binding) [Boutin 2008]; I128Y (substitution of the hydrophobic residue by tyrosines at the active site significantly increases enzymatic activity and decreases the affinity of a structural analog of melatonin, 2-[125I]-iodo-5-methoxycarbonylamino-N-acetyltryptamine) [Boutin 2008]; N161A (mutation, which is distant from the determined binding site of the ligand, increases the affinity of [125I]-iodo-5-methoxycarbonylamino-N-acetyltryptamine for the enzyme) [Boutin 2008]; N18Q (mutation of residue in FAD binding site, the enzymatic activity is diminished) [Boutin 2008]; mutation of residue Phe178 completely abolishes the function of NQO2 and augments the TRAIL sensitization [Zhang 2020]
Subunits in Homo sapiens: dimer (2 * 26000, SDS-PAGE) [Wu 1997]; x * 24600, SDS-PAGE [Zhao 1997]; homodimer [Dufour 2011, Antoine 2012]; homodimer (the enzyme forms homodimers with two independent and equivalent active sites each containing a FAD cofactor) [Reybier 2011]; x * 25000, SDS-PAGE [Riches 2017]
Molecular weight in Homo sapiens: 26000 Da (2 * 26000, SDS-PAGE) [Wu 1997]; 50000 Da (gel filtration) [Wu 1997]; 24600 Da (x * 24600, SDS-PAGE) [Zhao 1997]
pH optimum in Homo sapiens: 8.5 (assay at) [Boutin 2008, Reybier 2011, Antoine 2012]; 8 [Calamini 2008]; 7.5 (assay at) [Winger 2009, John 2013]
Temperature optimum in Homo sapiens: 25 °C (assay at) [Boutin 2008, John 2013, Antoine 2012]; 25 °C [Calamini 2008]; 30 °C (assay at) [Winger 2009]; 37 °C (assay at) [Reybier 2011]
Crystal structure in Homo sapiens: 2.1 A resolution [Vella 2005]; crystal structure of the enzyme in complex with resveratrol. Crystals of the native QR2 and QR2-resveratrol complex all belong to the P2(1)2(1)2(1) space group [Buryanovskyy 2004]; the crystal structure of melatonin and 2-iodomelatonin in complex with quinone reductase 2 provide a detailed description of the enzyme active site that can now be utilized in the design of new and potent inhibitors of the enzyme, hanging-drop vapour-diffusion method [Calamini 2008]; X-ray crystal structure of NQO2 bound to imatinib to 1.75 A resolution. The X-ray structure provides an explanation for the binding specificity of NQO2 for imatinib and nilotinib, as well as for the effects of mutation of the reported phosphorylation sites on NQO2 [Winger 2009]; X-ray crystallography studies of QR2 in complex with 6-methoxy-9-methyl-[1,3]dioxolo[4,5-h]quinolin-8(9H)-one [Maiti 2009]; purified recombinant enzyme, hanging-drop, vapor-diffusion method, mixing of 0.001 ml of 4 mg/ml protein solution with 0.001 ml of reservoir solution containing 1.3-1.7 M ammonium sulfate, 0.1 M Bis-Tris buffer, pH 6.0-7.0, 0.1 M NaCl, 5 mM DTT, 0.012 mM FAD, and resveratrol, complexed with different inhibitors, X-ray diffraction structure determination and analysis at resolutions of 1.40-1.63 A [John 2013]; purified NQO2 in complex with primaquine and chloroquine, hanging drop vapor diffusion method, against reservoirs containing 0.1 M HEPES, pH 7.5, and 1.3-2.0 M (NH4)2SO4, crystals of NQO2-CQ are soaked in 0.001 ml of reducing-soak solution consisting of 0.1 M HEPES, pH 7.5, 2.0 M (NH4)2SO4, 10 mM 1-(3-sulfonatopropyl)-3-carbamoyl-1,4-dihydropyrimidine and 1 mM chloroquine, X-ray diffraction structure determination and analysis at 1.2-1.4 A resolution [Leung 2013]
Cloning in Homo sapiens: expression in CHO cells [Nosjean 2000]; overexpression in Escherichia coli [Zhao 1997]; expressed in Escherichia coli [Fu 2005]; expressed in Hep-G2 cells [Wang 2006]; CHO-K1 cells transiently expressing the mutated form of hQR2 [Boutin 2008]; the His-tagged enzyme is expressed in the Sf9 Spodoptera frugiperda ovarian cell line ATCC CRL-1711 [Ferry 2010]; expression in Escherichia coli strain BL21(DE3) [John 2013]; expression of His-tagged OR2 in Spodoptera frugiperda Sf9 cells [Reybier 2011]; expression of recombinant QR2 in Spodoptera frugiperda Sf9 cells using the baculovirus transfection method [Antoine 2012]; expression in Escherichia coli [Den Braver-Sewradj 2018]
Purification in Homo sapiens: DEAE Sepharose, Superdex 75 column chromatography and Mono-Q column chromatography [Fu 2005]; Ni-NTA column chromatography [Ferry 2010]; recombinant enzyme from Escherichia coli strain BL21(DE3) [John 2013]; recombinant His-tagged OR2 from Spodoptera frugiperda Sf9 cells by nickel affinity chromatography [Reybier 2011]
Application in Homo sapiens: medicine (anti-cancer therapy) [Fu 2005]; medicine (the high NQO2 activity of intraperitoneal ovarian metastases relative to other tissues indicates a potential for tretazicar therapy in the treatment of this disease) [Jamieson 2007]; medicine (estrogen quinones, including estradiol estradiol-3,4-quinone, generated by estrogen metabolism, are thought to be responsible for estrogen-initiated carcinogenesis. NQO2 could be a novel target for prevention of breast cancer initiation) [Gaikwad 2009]; medicine (NQO2 protein level is significantly higher in non-small cell lung cancer tissues as compared with their normal tissues. NQO2 score at clinical stages III and IV is higher than stage I, and there exists a significant correlation between tumor NQO2 expression level and the pathologic T stage) [Zhang 2020]; medicine (an increased risk of breast cancer is associated with the NQ2 I-29 allele. The I-29-containing genotype is significantly correlated with breast cancer under a dominant model. There is a significant association of the I-29/D polymorphism with luminal-like breast cancer but not with HER2-enriched or triple-negative subtypes) [Zhou 2021]
Names used in Homo sapiens: NQO2 [Wu 1997, Long 2000a, Strassburg 2002, Fu 2005, Wang 2006, Okada 2005, Jamieson 2007, Wang 2008, Winger 2009, Gaikwad 2009, Nolan 2010a, Nolan 2010b, Nolan 2010c, Dufour 2011, Leung 2013, Michaelis 2012, Riches 2017, Den Braver-Sewradj 2018]; NRH:quinone reductase 2 [Vella 2005]; QR2 [Vella 2005, Mailliet 2005, Buryanovskyy 2004, Nosjean 2000, Graves 2002, Zhao 1997, Fu 2005, Boutin 2008, Calamini 2008, Maiti 2009, Ferry 2010, John 2013, Dufour 2011, Reybier 2011]; quinone reductase 2 [Vella 2005, Buryanovskyy 2004, Boutin 2005, Nosjean 2000, Graves 2002, Fu 2005, Calamini 2008, Winger 2009, Maiti 2009, Ferry 2010, John 2013, Dufour 2011, Reybier 2011, Antoine 2012, Leung 2013]; melatonin-binding site MT3 [Nosjean 2000]; NRH:quinone oxidoreductase [Strassburg 2002]; quinone reductase type 2 [Zhao 1997]; NRH:quinone oxireductase 2 [Fu 2005]; NRH:quinone oxidoreductase 2 [Wang 2006, Okada 2005, Jamieson 2007, Wang 2008, Gaikwad 2009, Nolan 2010a, Nolan 2010b, Nolan 2010c, Dufour 2011]; dihydronicotinamide riboside:quinone oxidoreductase 2 [Okada 2005]; N-ribosyldihydronicotinamide:quinone oxidoreductase 2 [Wang 2008]; quinone oxidoreductase 2 [Boutin 2008, Nolan 2010b]; MT3 [Calamini 2008]; MT3/NQO2 [Gaikwad 2009]; NRH:QR2 [Reybier 2011]; dihydronicotinamide riboside:quinone oxidoreductase [Riches 2017]; EC 1.10.99.2 (formerly) [Riches 2017]

Protein in Bos taurus: studied in [Liao 1962, Zhao 1997]
Substrates and products in Bos taurus: dihydronicotinamide riboside + menadione -> ribosyl nicotinamide + menadiol [Liao 1962]; no activity with NADH, NADPH, NMNH, reduced 3-acetylpyridine adenine dinucleotide, xanthine or hypoxanthine. No activity with 1,4-benzoquinone and potassium ferricyanide [Liao 1962]; reduced N1-(benzyl)-nicotinamide + menadione -> N1-(benzyl)-nicotinamide + menadiol [Liao 1962]; reduced N1-(methyl)-nicotinamide + menadione -> N1-(methyl)-nicotinamide + reduced menadiol [Liao 1962]; reduced N1-(n-propyl)-nicotinamide + menadione -> N1-(n-propyl)-nicotinamide + menadiol [Liao 1962]; reduced N-methyldihydronicotinamide + menadione -> ? + menadiol [Zhao 1997]
Cofactors in Bos taurus: FAD (the enzyme contains FAD as the sole bound flavin. The prosthetic group can be removed by treatment with acid in ammonium sulfate, and the resolved enzyme may be reactivated by FAD or by higher concentrations FMN) [Liao 1962]; FMN (the enzyme contains FAD as the sole bound flavin. The prosthetic group can be removed by treatment with acid in ammonium sulfate, and the resolved enzyme may be reactivated by FAD or by higher concentrations FMN) [Liao 1962]; FAD (very tightly bound to the enzyme. Activity of the purified enzyme is not further increased by added FAD) [Zhao 1997]
Inhibitors (-) in Bos taurus: 1,4-dimethylphenanthrene (0.00001 mM, 15% inhibition of the reaction with N1-(n-propyl)-nicotinamide) [Liao 1962]; 12-methylbenz[a]anthracene (0.00001 mM, 51% inhibition of the reaction with N1-(n-propyl)-nicotinamide) [Liao 1962]; 7,12-dimethylbenz[a]anthracene (0.00001 mM, 51% inhibition of the reaction with N1-(n-propyl)-nicotinamide) [Liao 1962]; 7-methylbenz[a]anthracene (0.00001 mM, 66% inhibition of the reaction with N1-(n-propyl)-nicotinamide) [Liao 1962]; 9,10-dimethylanthracene (0.00001 mM, 25% inhibition of the reaction with N1-(n-propyl)-nicotinamide) [Liao 1962]; 9-methylanthracene (0.00001 mM, 26% inhibition of the reaction with N1-(n-propyl)-nicotinamide) [Liao 1962]; benz[a]anthracene (0.00001 mM, 40% inhibition of the reaction with N1-(n-propyl)-nicotinamide) [Liao 1962]
KM in Bos taurus: 0.0016 mM for menadione (pH 7.6, with reduced N1-(n-propyl)-nicotinamide as acceptor) [Liao 1962]; 0.023 mM for reduced N1-(n-propyl)-nicotinamide (pH 7.6) [Liao 1962]
Source tissue in Bos taurus: kidney [Liao 1962, Zhao 1997]
Subunits in Bos taurus: dimer [Zhao 1997]
Molecular weight in Bos taurus: 40000 Da (gel filtration) [Zhao 1997]
Names used in Bos taurus: N-ribosyldihydronicotinamide dehydrogenase (quinone) [Liao 1962]; NQO2 [Liao 1962]; NRH-oxidizing enzyme [Liao 1962]; NRH:quinone oxidoreductase 2 [Liao 1962]; QR2 [Liao 1962]; quinone reductase 2 [Liao 1962]; bQR2 [Zhao 1997]; quinone reductase type 2 [Zhao 1997]

Protein in Rattus norvegicus: studied in [Liao 1962, Fu 2008, Benoit 2010]
Substrates and products in Rattus norvegicus: 1-(carbamoylmethyl)dihydronicotinamide + 3-hydroxy-1-methylindoline-5,6-dione -> 1-(carbamoylmethyl)nicotinamide + 3-hydroxy-1-methylindoline-5,6-diol (3-hydroxy-1-methylindoline-5,6-dione i.e. adrenochrome) [Fu 2008]; N-methyldihydronicotinamide + 3-hydroxy-1-methylindoline-5,6-dione -> N-methylnicotinamide + 3-hydroxy-1-methylindoline-5,6-diol (3-hydroxy-1-methylindoline-5,6-dione i.e. adrenochrome. When NADH is used as the electron donor, quinone reductase 2 possesses no activity for the reduction of adrenochrome) [Fu 2008]; N-benzyldihydronicotinamide + menadione -> N-benzylnicotamide + menadiol [Benoit 2010]
Cofactors in Rattus norvegicus: FAD [Benoit 2010]
Inhibitors (-) in Rattus norvegicus: S26695 (selective inhibitor of QR2) [Benoit 2010]; S29434 (selective inhibitor of QR2) [Benoit 2010]
Function in Rattus norvegicus: malfunction (adult QR2 knock-out mice demonstrate enhanced learning abilities in various tasks, including Morris water maze, object recognition, and rotarod performance test, while other behaviors related to anxiety (elevated plus maze), depression (forced swim), and schizophrenia (prepulse inhibition) are not affected in QR2-deficient mice. QR2 inhibition protects hippocampal cells against menadione-induced toxicity and serum deprivation and can reverse cognitive deficits) [Benoit 2010]; physiological function (QR2 plays a role in cognitive behaviors) [Benoit 2010]
Localisation in Rattus norvegicus: cytosol [Benoit 2010]
Source tissue in Rattus norvegicus: brain [Liao 1962]; erythrocyte [Liao 1962]; heart [Liao 1962]; kidney [Liao 1962]; liver [Liao 1962]; no activity in blood plasma [Liao 1962]; prostate gland ventral lobe [Liao 1962]; seminal vesicle [Liao 1962]; skeletal muscle [Liao 1962]; brain cortex [Benoit 2010]; embryonic hippocampal cell line [Benoit 2010]; hippocampus [Benoit 2010]
Crystal structure in Rattus norvegicus: crystal structure of quinone reductase 2 in complexes with dopamine and adrenochrome [Fu 2008]
Cloning in Rattus norvegicus: expressed in Sf9 insect cells [Benoit 2010]
Application in Rattus norvegicus: medicine (quinone reductase 2 can play important roles in the regulation of catecholamine oxidation processes that may be involved in the etiology of Parkinson disease) [Fu 2008]; medicine (QR2 inhibitors possibly represent a therapeutic strategy toward the treatment of learning deficits especially observed in the aged brain) [Benoit 2010]
Names used in Rattus norvegicus: NQO2 [Liao 1962]; NRH:quinone oxidoreductase 2 [Liao 1962]; QR2 [Fu 2008, Benoit 2010]; quinone reductase 2 [Fu 2008, Benoit 2010]

Protein in Mus musculus: studied in [Vella 2005, Mailliet 2004, Iskander 2006]; Nqo2 (Q9JI75) [Long 2000b, Celli 2006]
Natural substrates and products in Mus musculus: by deleting QR2 it seems that mice become increasingly susceptible to polycyclic aromatic hydrocarbon-induced skin carcinogenesis [Vella 2005]; organs of mice deleted for NQO2 are depleted of MT3 binding sites. NQO2 is part of the melatonin receptor MT3 binding sites [Mailliet 2004]
Substrates and products in Mus musculus: N-benzyldihydronicotinamide + menadione -> ? [Vella 2005, Mailliet 2004]; 2,6-dichloroindophenol + dihydronicotinamide riboside -> ? + nicotinamide riboside [Celli 2006]; 5-(aziridin-1-yl)-2,4-dinitrobenzamide + dihydronicotinamide riboside -> ? + nicotinamide riboside [Celli 2006]; benzo(a)pyrene-3,6-quinone + dihydronicotinamide riboside -> ? + nicotinamide riboside [Celli 2006]; menadione + dihydronicotinamide riboside -> menadiol + nicotinamide riboside [Celli 2006]; mitomycin C + dihydronicotinamide riboside -> ? + nicotinamide riboside [Celli 2006]
Cofactors in Mus musculus: FAD [Celli 2006]; nicotinamide riboside (reduced nicotinamide riboside) [Celli 2006]; NADH [Iskander 2006]; nicotinamide riboside [Iskander 2006]
Inhibitors (-) in Mus musculus: benzo(a)pyrene (20 mM, 90% inhibition) [Celli 2006]; not inhibited by dicoumarol, Cibacron blue, phenindone [Celli 2006]; quercetin [Celli 2006]
Source tissue in Mus musculus: no expression in skeletal muscle [Vella 2005]; liver [Long 2000b]; testis [Long 2000b]
Cloning in Mus musculus: the mouse NQO2 cDNA is subcloned into the pMT2 eukaryotic expression vector which, upon transfection in monkey kidney COS1 cells, produce a significant increase in NQO2 activity. Deletion of 54 amino acids from the N-terminus of the mouse NQO2 protein results in the loss of NQO2 expression and activity in transfected COS1 cells [Long 2000b]; expressed in Chinese hamster ovary cells and Escherichia coli [Celli 2006]
Names used in Mus musculus: NRH:quinone reductase 2 [Vella 2005]; QR2 [Vella 2005]; quinone reductase 2 [Vella 2005]; dihydronicotinamide riboside:quinone reductase 2 [Mailliet 2004]; NQO2 [Mailliet 2004, Long 2000b, Celli 2006, Iskander 2006]; NRH:quinone oxidoreductase 2 [Mailliet 2004, Celli 2006, Iskander 2006]; NRH:quinone oxidoreductase [Long 2000b]

Protein in Mesocricetus auratus: studied in [Nosjean 2000]
Natural substrates and products in Mesocricetus auratus: enzyme exhibits melatonin-binding activity [Nosjean 2000]
Substrates and products in Mesocricetus auratus: menadione + dihydrobenzylnicotinamide -> ? [Nosjean 2000]
Inhibitors (-) in Mesocricetus auratus: 2-iodomelatonin [Nosjean 2000]; 5-methoxycarbonylamino-N-acetyltryptamine [Nosjean 2000]; dicoumarol [Nosjean 2000]; Melatonin [Nosjean 2000]; N-acetylserotonin [Nosjean 2000]; S26553 (i.e. N-methyl-[1-[2-(acetylamino)ethyl]naphthalen-7-yl]-carbamate) [Nosjean 2000]
Ki in Mesocricetus auratus: 0.0012 mM for 2-iodomelatonin (pH 7.5) [Nosjean 2000]; 0.0028 mM for S26553 (pH 7.5) [Nosjean 2000]; 0.043 mM for Melatonin (pH 7.5) [Nosjean 2000]; 0.0435 mM for 5-methoxycarbonylamino-N-acetyltryptamine (pH 7.5) [Nosjean 2000]; 0.092 mM for N-acetylserotonin (pH 7.5) [Nosjean 2000]; 0.566 mM for dicoumarol (pH 7.5) [Nosjean 2000]
KM in Mesocricetus auratus: 0.0252 mM for menadione (pH 7.5) [Nosjean 2000]; 0.0608 mM for dihydrobenzylnicotinamide (pH 7.5) [Nosjean 2000]
Source tissue in Mesocricetus auratus: kidney [Nosjean 2000]
Names used in Mesocricetus auratus: melatonin-binding site MT3 [Nosjean 2000]

References:
[Wu 1997] Wu, K.; Knox, R.; Sun, X.Z.; Joseph, P.; Jaiswal, A.K.; Zhang, D.; Deng, P.S.K.; Chen, S. Catalytic properties of NAD(P)H:quinone oxidoreductase-2 (NQO2), a dihydronicotinamide riboside dependent oxidoreductase (1997), Arch. Biochem. Biophys., 347, 221-228.
[Vella 2005] Vella, F.; Ferry, G.; Delagrange, P.; Boutin, J.A. NRH:quinone reductase 2: an enzyme of surprises and mysteries (2005), Biochem. Pharmacol., 71, 1-12.
[Mailliet 2005] Mailliet, F.; Ferry, G.; Vella, F.; Berger, S.; Coge, F.; et.al. Characterization of the melatoninergic MT3 binding site on the NRH:quinone oxidoreductase 2 enzyme (2005), Biochem. Pharmacol., 71, 74-88.
[Buryanovskyy 2004] Buryanovskyy, L.; Fu, Y.; Boyd, M.; Ma, Y.; Hsieh, T.; Wu, J.M.; Zhang, Z. Crystal structure of quinone reductase 2 in complex with resveratrol (2004), Biochemistry, 43, 11417-11426.
[Long 2000a] Long, D.J.2nd.; Jaiswal, A.K. NRH:quinone oxidoreductase2 (NQO2) (2000), Chem. Biol. Interact., 129, 99-112.
[Boutin 2005] Boutin, J.A.; Chatelein-Egger, F.; Vella, F.; Delagrange, P.; Ferry, G. Quinone reductase 2 substrate specificity and inhibitgion pharmacology (2005), Chem. Biol. Interact., 151, 213-228.
[Mailliet 2004] Mailliet, F.; Ferry, G.; Vella, F.; Thiam, K.; Delagrange, P.; Boutin, J.A. Organs from mice deleted for NRH:quinone oxidoreductase 2 are deprived of the melatonin binding site MT3 (2004), FEBS Lett., 578, 116-120.
[Long 2000b] Long, D.J.; Jaiswal, A.K. Mouse NRH:quinone oxidoreductase (NQO2): cloning of cDNA and gene- and tissue-specific expression (2000), Gene, 252, 107-117.
[Liao 1962] Liao, S.; Dulaney, J.T.; Williams-Ashman, H-.G. Purification and properties of a flavoprotein catalyzing the oxidation of reduced ribosyl nicotinamide (1962), J. Biol. Chem., 237, 2981-2987.
[Nosjean 2000] Nosjean, O.; Ferro, M.; Coge, F.; Beauverger, P.; et al. Identification of the melatonin-binding site MT3 as the quinone reductase 2 (2000), J. Biol. Chem., 275, 31311-31317.
[Strassburg 2002] Strassburg, A.; Strassburg, C.P.; Manns, M.P.; Tukey, R.H. Differential gene expression of NAD(P)H:quinone oxidoreductase and NRH:quinone oxidoreductase in human hepatocellular and biliary tissue (2002), Mol. Pharmacol., 61, 320-325.
[Graves 2002] Graves, P.R.; Kwiek, J.J.; Fadden, P.; et al. Discovery of novel targets of quinoline drugs in the human purine binding proteome (2002), Mol. Pharmacol., 62, 1364-1372.
[Zhao 1997] Zhao, Q.; Yang, X.L.; Holtzclaw, W.D.; Talalay, P. Unexpected genetic and structural relationships of a long-forgotten flavoenzyme to NAD(P)H:quinone reductase (DT-diaphorase) (1997), Proc. Natl. Acad. Sci. USA, 94, 1669-1674.
[Fu 2005] Fu, Y.; Buryanovskyy, L.; Zhang, Z. Crystal structure of quinone reductase 2 in complex with cancer prodrug CB1954 (2005), Biochem. Biophys. Res. Commun., 336, 332-338.
[Celli 2006] Celli, C.M.; Tran, N.; Knox, R.; Jaiswal, A.K. NRH:quinone oxidoreductase 2 (NQO2) catalyzes metabolic activation of quinones and anti-tumor drugs (2006), Biochem. Pharmacol., 72, 366-376.
[Wang 2006] Wang, W.; Jaiswal, A.K. Nulear factor Nrf2 and antioxidant response element regulate NRH:quinone oxidoreductase 2 (NQO2) gene expression and antioxidant induction (2006), Free Radic. Biol. Med., 40, 1119-1130.
[Iskander 2006] Iskander, K.; Li, J.; Han, S.; Zheng, B.; Jaiswal, A.K. NQO1 and NQO2 regulation of humoral immunity and autoimmunity (2006), J. Biol. Chem., 281, 30917-30924.
[Okada 2005] Okada, S.; Farin, F.M.; Stapleton, P.; Viernes, H.; Quigley, S.D.; Powers, K.M.; Smith-Weller, T.; Franklin, G.M.; Longstreth, W.T.; Swanson, P.D.; Checkoway, H. No associations between Parkinsons disease and polymorphisms of the quinone oxidoreductase (NQO1, NQO2) genes (2005), Neurosci. Lett., 375, 178-180.
[Jamieson 2007] Jamieson, D.; Wilson, K.; Pridgeon, S.; Margetts, J.P.; Edmondson, R.J.; Leung, H.Y.; Knox, R.; Boddy, A.V. NAD(P)H:quinone oxidoreductase 1 and NRH:quinone oxidoreductase 2 activity and expression in bladder and ovarian cancer and lower NRH:quinone oxidoreductase 2 activity associated with an NQO2 exon 3 single-nucleotide polymorphism (2007), Clin. Cancer Res., 13, 1584-1590.
[Wang 2008] Wang, W.; Le, W.; Pan, T.; Stringer, J.L.; Jaiswal, A.K. Association of NRH:quinone oxidoreductase 2 gene promoter polymorphism with higher gene expression and increased susceptibility to Parkinsons disease (2008), J. Gerontol. A Biol. Sci. Med. Sci., 63, 127-134.
[Boutin 2008] Boutin, J.A.; Saunier, C.; Guenin, S.P.; Berger, S.; Moulharat, N.; Gohier, A.; Delagrange, P.; Coge, F.; Ferry, G. Studies of the melatonin binding site location onto quinone reductase 2 by directed mutagenesis (2008), Arch. Biochem. Biophys., 477, 12-19.
[Calamini 2008] Calamini, B.; Santarsiero, B.D.; Boutin, J.A.; Mesecar, A.D. Kinetic, thermodynamic and X-ray structural insights into the interaction of melatonin and analogues with quinone reductase 2 (2008), Biochem. J., 413, 81-91.
[Winger 2009] Winger, J.A.; Hantschel, O.; Superti-Furga, G.; Kuriyan, J. The structure of the leukemia drug imatinib bound to human quinone reductase 2 (NQO2) (2009), BMC Struct. Biol., 9, 7.
[Gaikwad 2009] Gaikwad, N.W.; Yang, L.; Rogan, E.G.; Cavalieri, E.L. Evidence for NQO2-mediated reduction of the carcinogenic estrogen ortho-quinones (2009), Free Radic. Biol. Med., 46, 253-262.
[Fu 2008] Fu, Y.; Buryanovskyy, L.; Zhang, Z. Quinone reductase 2 is a catechol quinone reductase (2008), J. Biol. Chem., 283, 23829-23835.
[Maiti 2009] Maiti, A.; Reddy, P.V.; Sturdy, M.; Marler, L.; Pegan, S.D.; Mesecar, A.D.; Pezzuto, J.M.; Cushman, M. Synthesis of casimiroin and optimization of its quinone reductase 2 and aromatase inhibitory activities (2009), J. Med. Chem., 52, 1873-1884.
[Nolan 2010a] Nolan, K.A.; Humphries, M.P.; Bryce, R.A.; Stratford, I.J. Imidazoacridin-6-ones as novel inhibitors of the quinone oxidoreductase NQO2 (2010), Bioorg. Med. Chem. Lett., 20, 2832-2836.
[Nolan 2010b] Nolan, K.A.; Caraher, M.C.; Humphries, M.P.; Bettley, H.A.; Bryce, R.A.; Stratford, I.J. In silico identification and biochemical evaluation of novel inhibitors of NRH:quinone oxidoreductase 2 (NQO2) (2010), Bioorg. Med. Chem. Lett., 20, 7331-7336.
[Nolan 2010c] Nolan, K.A.; Humphries, M.P.; Barnes, J.; Doncaster, J.R.; Caraher, M.C.; Tirelli, N.; Bryce, R.A.; Whitehead, R.C.; Stratford, I.J. Triazoloacridin-6-ones as novel inhibitors of the quinone oxidoreductases NQO1 and NQO2 (2010), Bioorg. Med. Chem., 18, 696-706.
[Ferry 2010] Ferry, G.; Hecht, S.; Berger, S.; Moulharat, N.; Coge, F.; Guillaumet, G.; Leclerc, V.; Yous, S.; Delagrange, P.; Boutin, J.A. Old and new inhibitors of quinone reductase 2 (2010), Chem. Biol. Interact., 186, 103-109.
[Benoit 2010] Benoit, C.E.; Bastianetto, S.; Brouillette, J.; Tse, Y.; Boutin, J.A.; Delagrange, P.; Wong, T.; Sarret, P.; Quirion, R. Loss of quinone reductase 2 function selectively facilitates learning behaviors (2010), J. Neurosci., 30, 12690-12700.
[John 2013] John, S.E.St.; Jensen, K.C.; Kang, S.; Chen, Y.; Calamini, B.; Mesecar, A.D.; Lipton, M.A. Design, synthesis, biological and structural evaluation of functionalized resveratrol analogues as inhibitors of quinone reductase 2 (2013), Bioorg. Med. Chem., 21, 6022-6037.
[Dufour 2011] Dufour, M.; Yan, C.; Siegel, D.; Colucci, M.A.; Jenner, M.; Oldham, N.J.; Gomez, J.; Reigan, P.; Li, Y.; De Matteis, C.I.; Ross, D.; Moody, C.J. Mechanism-based inhibition of quinone reductase 2 (NQO2): selectivity for NQO2 over NQO1 and structural basis for flavoprotein inhibition (2011), ChemBioChem, 12, 1203-1208.
[Reybier 2011] Reybier, K.; Perio, P.; Ferry, G.; Bouajila, J.; Delagrange, P.; Boutin, J.A.; Nepveu, F. Insights into the redox cycle of human quinone reductase 2 (2011), Free Radic. Res., 45, 1184-1195.
[Antoine 2012] Antoine, M.; Marcheteau, E.; Delagrange, P.; Ferry, G.; Boutin, J. Characterization of cofactors, substrates and inhibitor binding to flavoenzyme quinone reductase 2 by automated supramolecular nano-electrospray ionization mass spectrometry (2012), Int. J. Mass Spectrom., 312, 87-96.
[Leung 2013] Leung, K.K.; Shilton, B.H. Chloroquine binding reveals flavin redox switch function of quinone reductase 2 (2013), J. Biol. Chem., 288, 11242-11251.
[Michaelis 2012] Michaelis, S.; Marais, A.; Schrey, A.K.; Graebner, O.Y.; Schaudt, C.; Sefkow, M.; Kroll, F.; Dreger, M.; Glinski, M.; Koester, H.; Metternich, R.; Fischer, J.J. Dabigatran and dabigatran ethyl ester: potent inhibitors of ribosyldihydronicotinamide dehydrogenase (NQO2) (2012), J. Med. Chem., 55, 3934-3944.
[Riches 2017] Riches, Z.; Liu, Y.; Berman, J.M.; Walia, G.; Collier, A.C. The ontogeny and population variability of human hepatic dihydronicotinamide riboside: quinone oxidoreductase (NQO2) (2017), J. Biochem. Mol. Toxicol., 31, e21921.
[Zhang 2020] Zhang, J.; Zhou, Y.; Li, N.; Liu, W.; Liang, J.; Sun, Y.; Zhang, W.; Fang, R.; Huang, S.; Sun, Z.; Wang, Y.; He, Q. Curcumol overcomes TRAIL resistance of non-small cell lung cancer by targeting NRH quinone oxidoreductase 2 (NQO2) (2020), Adv. Sci. (Weinh.), 7, 2002306 .
[Janda 2021] Janda, E.; Martino, C.; Riillo, C.; Parafati, M.; Lascala, A.; Mollace, V.; Boutin, J.A. Apigenin and luteolin regulate autophagy by targeting NRH-quinone oxidoreductase 2 in liver cells (2021), Antioxidants (Basel), 10, 776 .
[Den Braver-Sewradj 2018] Den Braver-Sewradj, S.; Den Braver, M.; Toorneman, R.; Van Leeuwen, S.; Zhang, Y.; Dekker, S.; Vermeulen, N.; Commandeur, J.; Vos, J. Reduction and scavenging of chemically reactive drug metabolites by NAD(P)H quinone oxidoreductase 1 and NRH quinone oxidoreductase 2 and variability in hepatic concentrations (2018), Chem. Res. Toxicol., 31, 116-126 .
[Hussein 2019] Hussein, B.; Ikhmais, B.; Kadirvel, M.; Magwaza, R.N.; Halbert, G.; Bryce, R.A.; Stratford, I.J.; Freeman, S. Discovery of potent 4-aminoquinoline hydrazone inhibitors of NRH quinoneoxidoreductase-2 (NQO2) (2019), Eur. J. Med. Chem., 182, 111649 .
[Zhou 2021] Zhou, J.Q.; Zhu, S.Y.; He, Y.; Yu, K.D. Association between a tri-allelic polymorphism in the estrogen metabolism oxidoreductase NRH quinone oxidoreductase 2 gene and risk of breast cancer by molecular subtype (2021), Front. Genet., 12, 658285 .